Feedback Regulation of Signaling Pathways for Precise Pre-Placodal Ectoderm Formation in Vertebrate Embryos
Feedback Regulation of Signaling Pathways for Precise Pre-Placodal Ectoderm Formation in Vertebrate Embryos. Tatsuo Michiue, et al. J Dev Biol. 2022 Sep;10(3):35. PMC9504399, F4

An outline of the FGF signaling pathway and a list of related factors described in this review: Factors involved in NPB (A), NC/PPE/NNE (B), and posterior placode (C) formation are shown. Properties of each factor and their actions on targets are shown by color and by arrows. Factors involved in PPE formation are shown in red or orange.

Text mining of the figure suggests these Homo sapiens genes: MEIS3, IRX1, GRB2, ANOS1, FLRT3, DUSP6, TBX1, FER, RIPPLY3
Text mining of the figure suggests these Mus musculus genes: Fgf3, Fgf8, Meis3, Irx1, hs, ras, Grb2, Flrt3, Dusp6, Tbx1, Fer, Ripply3
